D-alanine biosynthesis in Rickettsia akari (strain Hartford)

Class: Amino-acid biosynthesis

Sub-pathway: D-alanine from L-alanine
Step 1 of 1: Alanine racemase, gene alr (A1C_00730), UniProt A8GM54, EC 5.1.1.1
  L-alanine = D-alanine [RHEA:20249]
  Cofactors: pyridoxal 5'-phosphate
  Function: Catalyzes the interconversion of L-alanine and D-alanine. May also act on other amino acids.
  Evidence for the pathway: by sequence model
